1-Butanol
Musculus, Comparative Toxicogenomics Database, MeSH D020001

1-Butanol results in decreased activity of protein:
- PLD1 (PMID 16449385)

Interactions in context:
- [1-Butanol results in decreased activity of PLD1 protein] which affects the localization of APP protein (PMID 16449385)
